Enzyme: zeaxanthin glucosyltransferase
EC 2.4.1.276
Class: Transferases > Glycosyltransferases > Hexosyltransferases
Systematic name: UDP-glucose:zeaxanthin beta-D-glucosyltransferase
Also called: crtX (gene name)

Reaction:
* 2 UDP-glucose + zeaxanthin = 2 UDP + zeaxanthin bis(beta-D-glucoside)

Reactions in KEGG:
* Zeaxanthin + 2 UDP-glucose <=> Zeaxanthin diglucoside + 2 UDP (R07574)

Substrates:
* UDP-glucose; zeaxanthin

Products:
* UDP; zeaxanthin bis(beta-D-glucoside)

Pathways:
* Carotenoid biosynthesis (map00906)
* Biosynthesis of secondary metabolites (map01110)

Comment:
* The reaction proceeds in two steps with the monoglucoside as an intermediate.

Orthologs:
* zeaxanthin glucosyltransferase (crtX, K14596)

History:
* EC 2.4.1.276 created 2011

References:
* Hundle BS et al. Functional expression of zeaxanthin glucosyltransferase from Erwinia herbicola and a proposed uridine diphosphate binding site. Proc Natl Acad Sci U S A 89:9321-5 (1992) PMID:1409639
